indole,[reduced NADPH---hemoprotein reductase]:oxygen oxidoreductase (2-hydroxylating)
KEGG reaction R07403

Equation
Indole + [Reduced NADPH---hemoprotein reductase] + Oxygen <=> Indolin-2-one + [Oxidized NADPH---hemoprotein reductase] + H2O

Compounds
H2O (C00001, H2O)
Oxygen (C00007, O2)
Indole (C00463, C8H7N)
[Reduced NADPH---hemoprotein reductase] (C03024)
[Oxidized NADPH---hemoprotein reductase] (C03161)
Indolin-2-one (C12312, C8H7NO)

Substrate-product pairs
Indole / Indolin-2-one (RC01834)

Pathways
Benzoxazinoid biosynthesis (map00402)
Biosynthesis of various plant secondary metabolites (map00999)
Metabolic pathways (map01100)
Biosynthesis of secondary metabolites (map01110)

Modules
Benzoxazinoid biosynthesis, indoleglycerol phosphate => DIMBOA-glucoside (M00952)

Enzymes
indole-2-monooxygenase (EC 1.14.14.153)

Orthologs
indole-2-monooxygenase (BX2, CYP71C4, K13223)

Cross-references
RHEA: 31902
